Glucokinase (GCK, UniProt P35557)

Organism: Homo sapiens
EC: 2.7.1.2

Reactions catalysed:
Adenosine triphosphate + α-D-Glucose => Adenosine diphosphate + Glucose 6-phosphate
β-D-Glucose + Adenosine triphosphate => β-D-Glucose 6-phosphate + Adenosine diphosphate

Function:
Catalyzes the initial step in utilization of glucose by the beta-cell and liver at physiological glucose concentration. Glucokinase has a high Km for glucose, and so it is effective only when glucose is abundant. The role of GCK is to provide G6P for the synthesis of glycogen. Pancreatic glucokinase plays an important role in modulating insulin secretion. Hepatic glucokinase helps to facilitate the uptake and conversion of glucose by acting as an insulin-sensitive determinant of hepatic glucose usage.